MNXR129440: tripeptide aminopeptidase

Reaction: L-alanyl-L-alanine + glycine = Gly-Ala-Ala + H2O
Mass and charge balanced.
EC numbers: 3.4.11.4 (tripeptide aminopeptidase)

The same reaction in each source database:
- SABIO-RK 10099: H2O + Glycyl-L-alanyl-L-alanine = Glycine + L-Alanyl-L-alanine
